Reaction: NAD+ + alpha-Hydroxy-p-xylene <-> NADH + H+ + p-Tolualdehyde (SABIO-RK)

Candida tenuis: aldehyde reductase (EC 1.1.1.21).
  - NADH + p-Tolualdehyde + H+ => alpha-Hydroxy-p-xylene + NAD+; rate law Michaelis-Menten; recombinant; pH 7, 25 °C; concentration(unknown compound) 2e-08 M, kcat/Km(p-Tolualdehyde) 1932 M^-1 s^-1, concentration(NADH) 0.0002 M, Km(p-Tolualdehyde) 0.0082 ± 0.0009 M, kcat 15.8 ± 1 s^-1, concentration(p-Tolualdehyde) 0.00164 to 0.041 M